Functional roles, each with the reactions it catalyses.

Glyoxylate carboligase (EC 4.1.1.47)
  2 Glyoxalate + H+ <=> CO2 + Tartronate semialdehyde (rxn00010)
Hydroxypyruvate isomerase (EC 5.3.1.22)
  Hydroxypyruvate <=> Tartronate semialdehyde (rxn01015)
2-hydroxy-3-oxopropionate reductase (EC 1.1.1.60)
  NAD + Glycerate <=> NADH + H+ + Tartronate semialdehyde (rxn01280)
  NADP + Glycerate <=> NADPH + H+ + Tartronate semialdehyde (rxn01281)
D-malic enzyme (EC 1.1.1.83)
  NAD + D-Malate <=> NADH + CO2 + Pyruvate (rxn00160)
  H+ + Tartrate => CO2 + Glycerate (rxn01285)
  NAD + meso-Tartrate <=> NADH + H+ + Oxaloglycolate (rxn01847)
  NAD + Tartrate <=> NADH + H+ + Oxaloglycolate (rxn04143)
Tartrate decarboxylase (EC 4.1.1.73)
  NAD + D-Malate <=> NADH + CO2 + Pyruvate (rxn00160)
  H+ + Tartrate => CO2 + Glycerate (rxn01285)
  NAD + meso-Tartrate <=> NADH + H+ + Oxaloglycolate (rxn01847)
  NAD + Tartrate <=> NADH + H+ + Oxaloglycolate (rxn04143)
UDP-glucose dehydrogenase (EC 1.1.1.22)
  H2O + 2 NAD + UDP-glucose <=> 2 NADH + 3 H+ + UDPglucuronate (rxn00211)
UTP--glucose-1-phosphate uridylyltransferase (EC 2.7.7.9)
  UTP + H+ + Glucose-1-phosphate <=> PPi + UDP-glucose (rxn00213)

Name of this SEED subsystem: CBSS-502800.3.peg.2785
Class: Clustering-based subsystems >  Tartronate-semialdehyde related area (links to pyridoxine and aldorate metabolism)